Organism: Homo sapiens
Source: HTRIdb
Content: experimentally verified transcription factor binding to human genes, grouped by technique and paper

Chromatin Immunoprecipitation, PMID 12960026 (2):
- H19 (H19 imprinted maternally expressed transcript)
- IGF2 (insulin like growth factor 2)

Chromatin Immunoprecipitation, PMID 19340300 (1):
CDKN2A

Electrophoretic Mobility Shift Assay, PMID 16331412 (1):
MEG3

Electrophoretic Mobility Shift Assay, PMID 17267411 (1):
- TERT (telomerase reverse transcriptase)

Electrophoretic Mobility Shift Assay, PMID 19129223 (1):
- CFTR (CF transmembrane conductance regulator)

Transcription factor: CTCF (CCCTC-binding factor)
